Category: MHC I
Organism: Homo sapiens
Source: UniProt keyword, keyword

Members (9):
B2M, HLA-A, HLA-B, HLA-C, HLA-E, HLA-F, HLA-G, HLA-H, MR1